Organism: Homo sapiens
Type: enzyme
EC: 2.3.1.41
Location: Mitochondrion
General function: Involved in catalytic activity
Specific function: May play a role in the biosynthesis of lipoic acid as well as longer chain fatty acids required for optimal mitochondrial function.
Domains: ketoacyl-synt (PF00109), Ketoacyl-synt_C (PF02801)

Reactions
Acyl-[acyl-carrier-protein] + malonyl-[acyl-carrier-protein] = 3-oxoacyl-[acyl-carrier-protein] + CO(2) + [acyl-carrier-protein] (experimental data)
Acetyl-[acyl-carrier protein] + Malonyl-[acyl-carrier protein] = Acetoacetyl-[acp] + Carbon dioxide + Acyl-carrier protein (experimental data; R04355)
Dodecanoyl-[acyl-carrier protein] + Malonyl-[acyl-carrier protein] = 3-Oxotetradecanoyl-[acp] + Carbon dioxide + Acyl-carrier protein (experimental data; R04726)
Butyryl-[acp] + Malonyl-[acyl-carrier protein] = 3-Oxohexanoyl-[acp] + Carbon dioxide + Acyl-carrier protein (experimental data; R04952)
Hexanoyl-[acp] + Malonyl-[acyl-carrier protein] = 3-Oxooctanoyl-[acp] + Carbon dioxide + Acyl-carrier protein (experimental data; R04957)
Octanoyl-[acp] + Malonyl-[acyl-carrier protein] = 3-Oxodecanoyl-[acp] + Carbon dioxide + Acyl-carrier protein (experimental data; R04960)
Decanoyl-[acp] + Malonyl-[acyl-carrier protein] = 3-Oxododecanoyl-[acp] + Carbon dioxide + Acyl-carrier protein (experimental data; R04963)
Tetradecanoyl-[acp] + Malonyl-[acyl-carrier protein] = 3-Oxohexadecanoyl-[acp] + Carbon dioxide + Acyl-carrier protein (experimental data; R04968)
Hexadecanoyl-[acp] + Malonyl-[acyl-carrier protein] = 3-Oxostearoyl-[acp] + Acyl-carrier protein + Carbon dioxide (experimental data; R07762)
Malonyl-[acp] methyl ester + Malonyl-[acyl-carrier protein] = 3-Ketoglutaryl-[acp] methyl ester + Carbon dioxide + Acyl-carrier protein (experimental data; R10115)
Glutaryl-[acp] methyl ester + Malonyl-[acyl-carrier protein] = 3-Ketopimeloyl-[acp] methyl ester + Carbon dioxide + Acyl-carrier protein (experimental data; R10119)

Associated metabolites
(R)-Lipoic acid; Acetyl-CoA; Coenzyme A; Carbon dioxide; 3-Oxodecanoic acid; 3-Oxododecanoic acid; 3-Oxotetradecanoic acid; 3-Oxohexadecanoic acid; (R)-3-Hydroxy-hexadecanoic acid

Pathways
Biotin metabolism (map00780); fatty acid biosynthesis (map00061)

Gene Ontology
Biological process: short-chain fatty acid biosynthetic process; medium-chain fatty acid biosynthetic process; acyl-CoA metabolic process
Cellular component: mitochondrion
Function: transferase activity, transferring acyl groups other than amino-acyl groups; catalytic activity; transferase activity; transferase activity, transferring acyl groups
Molecular function: 3-oxoacyl-[acyl-carrier-protein] synthase activity
Process: biosynthetic process; metabolic process; monocarboxylic acid metabolic process; fatty acid biosynthetic process; fatty acid metabolic process; cellular metabolic process; organic acid metabolic process; oxoacid metabolic process; carboxylic acid metabolic process

References
PMID 14702039, PMID 15489334, PMID 19608861, PMID 17924679, PMID 16959974, PMID 15668256

Protein: 3-oxoacyl-[acyl-carrier-protein] synthase, mitochondrial (gene OXSM, UniProt Q9NWU1, HMDBP09209, locus 3p24.2); also called Beta-ketoacyl-ACP synthase